ModelSEED biochemistry: compounds

GW 1929 (cpd11274): formula C30H28N3O4, charge -1, mass 494.0; SMILES CN(CCOc1ccc(C[C@H](Nc2ccccc2C(=O)c2ccccc2)C(=O)[O-])cc1)c1ccccn1; InChIKey QTQMRBZOBKYXCG-MHZLTWQESA-M; KEGG C15626
GW 9662 (cpd11275): formula C13H9ClN2O3, charge 0, mass 276.0; SMILES O=C(Nc1ccccc1)c1cc([N+](=O)[O-])ccc1Cl; InChIKey DNTSIBUQMRRYIU-UHFFFAOYSA-N; synonyms 2-Chloro-5-nitrobenzanilide; KEGG C15627
SR 12813 (cpd11276): formula C24H42O7P2, charge 0, mass 504.0; SMILES CCOP(=O)(OCC)C(=Cc1cc(C(C)(C)C)c(O)c(C(C)(C)C)c1)P(=O)(OCC)OCC; InChIKey YQLJDECYQDRSBI-UHFFFAOYSA-N; synonyms GW 485801; KEGG C15628
CGP 52608 (cpd11277): formula C8H12N4OS2, charge 0, mass 244.0; SMILES C=CCn1c(O)cs/c1=N\NC(=S)NC; InChIKey AFKHIFBYKWXQBE-FLIBITNWSA-N; KEGG C15629
T 0901317 (cpd11278): formula C17H12F9NO3S, charge 0, mass 481.0; SMILES O=S(=O)(c1ccccc1)N(CC(F)(F)F)c1ccc(C(O)(C(F)(F)F)C(F)(F)F)cc1; InChIKey SGIWFELWJPNFDH-UHFFFAOYSA-N; synonyms T0901317; KEGG C15630
GW 3965 (cpd11279): formula C33H31ClF3NO3, charge 0, mass 581.0; SMILES O=C([O-])Cc1cccc(OCCC[NH+](Cc2cccc(C(F)(F)F)c2Cl)CC(c2ccccc2)c2ccccc2)c1; InChIKey NAXSRXHZFIBFMI-UHFFFAOYSA-N; KEGG C15631
5,6-24(S),25-Diepoxycholesterol (cpd11281): formula C27H44O3, charge 0, mass 416.0; SMILES C[C@H](CC[C@@H]1OC1(C)C)[C@H]1CC[C@H]2[C@@H]3C[C@@H]4O[C@@]45C[C@@H](O)CC[C@]5(C)[C@H]3CC[C@]12C; InChIKey IUSLCYDEWITGFD-AISCQZDLSA-N; synonyms (24S,25)-Epoxycholesterol alpha-epoxide; KEGG C15633
TTNPB (cpd11282): formula C24H27O2, charge -1, mass 347.0; SMILES C/C(=C\c1ccc(C(=O)[O-])cc1)c1ccc2c(c1)C(C)(C)CCC2(C)C; InChIKey FOIVPCKZDPCJJY-JQIJEIRASA-M; synonyms Arotinoid acid; Ro 13-7410; KEGG C15634
GW 4064 (cpd11283): formula C28H21Cl3NO4, charge -1, mass 540.0; SMILES CC(C)c1onc(-c2c(Cl)cccc2Cl)c1COc1ccc(/C=C/c2cccc(C(=O)[O-])c2)c(Cl)c1; InChIKey BYTNEISLBIENSA-MDZDMXLPSA-M; synonyms GW-4064; KEGG C15635
6-ECDCA (cpd11284): formula C26H43O4, charge -1, mass 419.0; SMILES CC[C@H]1[C@@H](O)[C@@H]2[C@H](CC[C@]3(C)[C@@H]([C@H](C)CCC(=O)[O-])CC[C@@H]23)[C@@]2(C)CC[C@@H](O)C[C@@H]12; InChIKey ZXERDUOLZKYMJM-ZWECCWDJSA-M; synonyms 6-Ethyl-CDCA; 6-Ethylchenodeoxycholic acid; 6alpha-Ethyl-chenodeoxycholic acid; KEGG C15636
PCN (cpd11285): formula C22H31NO2, charge 0, mass 341.0; SMILES CC(=O)[C@H]1[C@H](C#N)C[C@H]2[C@@H]3CC=C4C[C@@H](O)CC[C@]4(C)[C@H]3CC[C@@]21C; InChIKey VSBHRRMYCDQLJF-ZDNYCOCVSA-N; synonyms 3beta-Hydroxy-20-oxo-5-pregnene-16alpha-carbonitrile; Pregnenolone carbonitrile; Pregnenolone-16alpha-carbonitrile; KEGG C15637
Androstanol (cpd11286): formula C19H32O, charge 0, mass 276.0; SMILES C[C@@]12CCC[C@H]1[C@@H]1CC[C@H]3C[C@H](O)CC[C@]3(C)[C@H]1CC2; InChIKey DJTOLSNIKJIDFF-PHFHYRSDSA-N; synonyms 3-Androstanol; 5alpha-Androstan-3alpha-ol; KEGG C15638
CITCO (cpd11287): formula C19H12Cl3N3OS, charge 0, mass 435.0; SMILES Clc1ccc(-c2nc3sccn3c2/C=N/OCc2ccc(Cl)c(Cl)c2)cc1; InChIKey ZQWBOKJVVYNKTL-AUEPDCJTSA-N; synonyms 6-(4-Chlorophenyl)imidazo[2,1-b][1,3]thiazole-5-carbaldehyde O-(3,4-dichlorobenzyl)oxime; KEGG C15639
LG 100268 (cpd11288): formula C24H28NO2, charge -1, mass 362.0; SMILES Cc1cc2c(cc1C1(c3ccc(C(=O)[O-])cn3)CC1)C(C)(C)CCC2(C)C; InChIKey SLXTWXQUEZSSTJ-UHFFFAOYSA-M; KEGG C15640
XCT 790 (cpd11289): formula C23H12F9N4O3S, charge -1, mass 596.0; SMILES COc1cc(/C=C(\C#N)C(=O)[N-]c2nnc(C(F)(F)F)s2)ccc1OCc1ccc(C(F)(F)F)cc1C(F)(F)F; InChIKey HQFNFOOGGLSBBT-AWNIVKPZSA-M; KEGG C15641
GSK 4716 (cpd11290): formula C17H18N2O2, charge 0, mass 282.0; SMILES CC(C)c1ccc(/C=N/NC(=O)c2ccc(O)cc2)cc1; InChIKey IKPPIUNQWSRCOZ-WOJGMQOQSA-N; KEGG C15642
Dexamethasone (cpd11291): formula C22H29FO5, charge 0, mass 392.0; SMILES C[C@@H]1C[C@H]2[C@@H]3CC=C4CC(=O)C=C[C@]4(C)[C@@]3(F)[C@@H](O)C[C@]2(C)[C@@]1(O)C(=O)CO; InChIKey GJFCONYVAUNLKB-CXSFZGCWSA-N; KEGG C15643; MetaCyc CPD-10549
GW 0791 (cpd11292): formula C25H29O3, charge -1, mass 377.0; SMILES CC1(C)CCC(C)(C)c2cc(C3CCCc4oc(/C=C/C(=O)[O-])cc43)ccc21; InChIKey WRWCAQNPEXYGJK-PKNBQFBNSA-M; KEGG C15644
Octachlorocamphene (cpd11293): formula C10H8Cl8, charge 0, mass 408.0; SMILES C=C1C(C)(C)C2(Cl)C(Cl)(Cl)C(Cl)(Cl)C1(Cl)C2(Cl)Cl; InChIKey LVJGHULVGIFLAE-UHFFFAOYSA-N; KEGG C15648
Fexaramine (cpd11294): formula C32H36N2O3, charge 0, mass 496.0; SMILES COC(=O)/C=C/c1cccc(N(Cc2ccc(-c3ccc(N(C)C)cc3)cc2)C(=O)C2CCCCC2)c1; InChIKey VLQTUNDJHLEFEQ-KGENOOAVSA-N; KEGG C15649
Kni 102 (cpd11298): formula C31H41N5O7, charge 0, mass 595.0; SMILES CC(C)(C)NC(=O)[C@@H]1CCCN1C(=O)[C@@H](O)[C@H](Cc1ccccc1)NC(=O)[C@H](CC(N)=O)NC(=O)OCc1ccccc1; InChIKey XCVUOCMQYKSJJR-IGRGDXOOSA-N; KEGG C15654
KNI-272 (cpd11299): formula C33H41N5O6S2, charge 0, mass 667.0; SMILES CSC[C@H](NC(=O)COc1cccc2cnccc12)C(=O)N[C@@H](Cc1ccccc1)[C@H](O)C(=O)N1CSC[C@H]1C(=O)NC(C)(C)C; InChIKey NJBBLOIWMSYVCQ-VZTVMPNDSA-N; synonyms Kynostatin 272; KEGG C15655
BILA 2185BS (cpd11300): formula C35H47N4O4S, charge 1, mass 618.0; SMILES Cc1cccc(C)c1OCC(=O)N[C@@H](Cc1ccccc1)[C@H](O)C[NH+]1CC[C@@H](Sc2ccncc2)C[C@H]1C(=O)NC(C)(C)C; InChIKey WVPSCZBMYQIZMS-QNRWOPMTSA-O; KEGG C15657
TMC 126 (cpd11302): formula C28H38N2O8S, charge 0, mass 562.0; SMILES COc1ccc(S(=O)(=O)N(CC(C)C)C[C@@H](O)[C@H](Cc2ccccc2)NC(=O)O[C@H]2CO[C@H]3OCC[C@H]32)cc1; InChIKey BINXAIIXOUQUKC-UIPNDDLNSA-N; synonyms UIC 94003; KEGG C15659
A 77003 (cpd11303): formula C44H58N8O6, charge 0, mass 794.0; SMILES CC(C)[C@H](NC(=O)N(C)Cc1ccccn1)C(=O)N[C@@H](Cc1ccccc1)[C@H](O)[C@H](O)[C@H](Cc1ccccc1)NC(=O)[C@@H](NC(=O)N(C)Cc1ccccn1)C(C)C; InChIKey QPVWMQXBTCSLCB-BYAJYZPISA-N; KEGG C15660
A 80987 (cpd11304): formula C37H43N5O6, charge 0, mass 653.0; SMILES CC(C)[C@H](NC(=O)OCc1ccccn1)C(=O)N[C@@H](Cc1ccccc1)[C@@H](O)C[C@H](Cc1ccccc1)NC(=O)OCc1cccnc1; InChIKey SSIBMWPFXYSVEK-CUPIEXAXSA-N; KEGG C15661
Dmp 323 (cpd11305): formula C35H38N2O5, charge 0, mass 566.0; SMILES O=C1N(Cc2ccc(CO)cc2)[C@H](Cc2ccccc2)[C@H](O)[C@@H](O)[C@@H](Cc2ccccc2)N1Cc1ccc(CO)cc1; InChIKey XCVGQMUMMDXKCY-WZJLIZBTSA-N; KEGG C15662
CMN 131 (cpd11306): formula C7H8ClN2S, charge -1, mass 152.0; SMILES NC(=S)Cc1ccccn1.[Cl-]; InChIKey NVUGKLNAYJKCMZ-UHFFFAOYSA-M; synonyms Pyridyl-2-thioacetamide monohydrochloride; KEGG C15663
B 823-08 (cpd11307): formula C16H14F3N3OS, charge 0, mass 353.0; SMILES COc1ccnc(CSc2nc3cc(C(F)(F)F)ccc3[nH]2)c1C; InChIKey CEXGUUCQSXKHRS-UHFFFAOYSA-N; KEGG C15664
Ro 18-5364 (cpd11308): formula C22H25N3O3S, charge 0, mass 411.0; SMILES COc1ccnc(CS(=O)c2nc3cc4c(cc3[nH]2)C(C)(C)C(=O)C4(C)C)c1C; InChIKey YBCJDBBYBFMVEG-UHFFFAOYSA-N; KEGG C15665
Myxothiazol A (cpd11315): formula C25H33N3O3S2, charge 0, mass 487.0; SMILES CO/C(=C/C(N)=O)[C@H](C)[C@H](/C=C/c1csc(-c2csc([C@@H](C)/C=C/C=C/C(C)C)n2)n1)OC; InChIKey XKTFQMCPGMTBMD-FYHMSGCOSA-N; KEGG C15674
Myxothiazol Z (cpd11316): formula C26H34N2O4S2, charge 0, mass 502.0; SMILES COC(=O)/C=C(/OC)[C@H](C)[C@H](/C=C/c1csc(-c2csc([C@@H](C)/C=C/C=C/C(C)C)n2)n1)OC; InChIKey DGZAJIFGFBNYNY-RRHUCLDSSA-N; KEGG C15675
HC-toxin (cpd11317): formula C21H32N4O6, charge 0, mass 436.0; SMILES CC1NC(=O)[C@H](C)NC(=O)[C@H]2CCCN2C(=O)[C@H](CCCCCC(=O)[C@@H]2CO2)NC1=O; InChIKey GNYCTMYOHGBSBI-LFLYSQGHSA-N; KEGG C15676
Leinamycin (cpd11318): formula C22H26N2O6S3, charge 0, mass 510.0; SMILES C/C1=C\[C@@H](O)C(=O)/C=C/C=C\c2csc(n2)[C@@H](C)NC(=O)C[C@@]2(CC1)S(=O)SC(=O)[C@]2(C)O; InChIKey ZHTRILQJTPJGNK-FYBAATNNSA-N; KEGG C15677; MetaCyc CPD-21472; reaction: O2 + 2 H+ + 2 Reduced-ferredoxins + 4'-deshydroxyleinamycin <=> H2O + Leinamycin + 2 Oxidized-ferredoxins (rxn59624)
Chalcomycin (cpd11319): formula C35H56O14, charge 0, mass 700.0; SMILES CO[C@@H]1[C@H](O)[C@@H](C)O[C@@H](OC[C@H]2[C@H]3O[C@@H]3/C=C/C(=O)[C@@](C)(O)C[C@H](C)[C@H](O[C@@H]3O[C@H](C)C[C@H](OC)[C@H]3O)[C@@H](C)/C=C/C(=O)O[C@@H]2C)[C@@H]1OC; InChIKey KLGADJPDTCIJLO-LJUCOGSUSA-N; KEGG C15678
Lankamycin (cpd11320): formula C42H72O16, charge 0, mass 832.0; SMILES CO[C@H]1C[C@@H](C)O[C@@H](O[C@@H]2[C@@H](C)[C@H](O[C@H]3C[C@@](C)(OC)[C@H](OC(C)=O)[C@H](C)O3)[C@@H](C)C(=O)O[C@H]([C@@H](C)[C@H](C)O)[C@H](C)[C@H](OC(C)=O)[C@@H](C)C(=O)[C@@](C)(O)C[C@@H]2C)[C@@H]1O; InChIKey JQMACDQCTNFQMM-QAOHEUSVSA-N; KEGG C15679
Arthrofactin (cpd11327): formula C64H109N11O20, charge -2, mass 1351.0; SMILES CCCCCCCC1CC(=O)N[C@H](CC(C)C)C(=O)N[C@H](CC(=O)[O-])C(=O)N[C@H]([C@H](C)O)C(=O)N[C@H](CC(C)C)C(=O)N[C@H](CC(C)C)C(=O)N[C@H](CO)C(=O)N[C@@H](CC(C)C)C(=O)N[C@H](CO)C(=O)N[C@@H]([C@@H](C)CC)C(=O)N[C@@H]([C@@H](C)CC)C(=O)N[C@@H](CC(=O)[O-])C(=O)O1; InChIKey HXMCERBOSXQYRH-KSVGBCIHSA-L; KEGG C15686
Vicenistatin (cpd11329): formula C30H49N2O4, charge 1, mass 501.0; SMILES C[NH2+][C@H]1[C@@H](O)C[C@H](O[C@H]2C/C=C(\C)C/C(C)=C/C=C/CC[C@H](C)CNC(=O)/C=C/C=C/[C@@H]2C)O[C@@H]1C; InChIKey FINGADBUNZWVLV-KVAOKYIVSA-O; KEGG C15688
Salinomycin (cpd11331): formula C42H69O11, charge -1, mass 749.0; SMILES CC[C@@H](C(=O)[C@@H](C)[C@@H](O)[C@H](C)[C@@H]1O[C@@H]([C@@H](CC)C(=O)[O-])CC[C@@H]1C)[C@H]1O[C@]2(C=C[C@@H](O)[C@]3(CC[C@@](C)([C@H]4CC[C@](O)(CC)[C@H](C)O4)O3)O2)[C@H](C)C[C@@H]1C; InChIKey KQXDHUJYNAXLNZ-XQSDOZFQSA-M; KEGG C15690
Epothilone C (cpd11335): formula C26H39NO5S, charge 0, mass 477.0; SMILES C/C(=C\c1csc(C)n1)[C@@H]1C/C=C\CCC[C@H](C)[C@H](O)[C@@H](C)C(=O)C(C)(C)[C@@H](O)CC(=O)O1; InChIKey BEFZAMRWPCMWFJ-QJKGZULSSA-N; synonyms (4S,7R,8S,9S,13Z,16S)-4,8-dihydroxy-5,5,7,9-tetramethyl-16-[(1E)-1-(2-methyl-1,3-thiazol-4-yl)prop-1-en-2-yl]oxacyclohexadec-13-ene-2,6-dione; KEGG C15694; ChEBI 80029; reaction: O2 + 2 H+ + Epothilone C + 2 reduced [2Fe-2S]-[ferredoxin] <=> H2O + Epothilone A + 2 oxidized [2Fe-2S]-[ferredoxin] (rxn52512)
Complestatin (cpd11336): formula C61H42Cl6N7O15, charge -3, mass 1322.0; SMILES CN1C(=O)[C@@H](c2cc(Cl)c([O-])c(Cl)c2)NC(=O)[C@@H]2NC(=O)[C@@H](c3cc(Cl)c(O)c(Cl)c3)NC(=O)[C@H](NC(=O)C(=O)c3cc(Cl)c([O-])c(Cl)c3)Cc3c[nH]c4cc(ccc34)-c3cc2cc(c3O)Oc2ccc(cc2)C[C@H]1C(=O)N[C@@H](C(=O)[O-])c1ccc(O)cc1; InChIKey JJGZGELTZPACID-OTLJHNKQSA-K; synonyms Chloropeptin II; KEGG C15695
Melithiazol A (cpd11337): formula C20H26N2O4S2, charge 0, mass 422.0; SMILES C=C(C)C1=NC(c2nc(/C=C/[C@H](OC)[C@@H](C)/C(=C\C(=O)OC)OC)cs2)CS1; InChIKey ANGKCYLBHBLXFP-AXVMNCJNSA-N; KEGG C15696
Syringolin A (cpd11342): formula C24H38N5O6, charge -1, mass 492.0; SMILES CC(C)C1/C=C/C(=O)NCC/C=C/C(NC(=O)C(NC(=O)NC(C(=O)[O-])C(C)C)C(C)C)C(=O)N1; InChIKey RUWSLQOIGKYPEZ-RJECPTDASA-M; KEGG C15701
Tubulysin A (cpd11343): formula C43H65N5O10S, charge 0, mass 842.0; SMILES CC[C@H](C)[C@H](NC(=O)[C@H]1CCCC[NH+]1C)C(=O)N(COC(=O)CC(C)C)[C@H](C[C@@H](OC(C)=O)c1nc(C(=O)N[C@@H](Cc2ccc(O)cc2)C[C@H](C)C(=O)[O-])cs1)C(C)C; InChIKey IBEDDHUHZBDXGB-OEJISELMSA-N; KEGG C15702
Tubulysin B (cpd11344): formula C42H63N5O10S, charge 0, mass 828.0; SMILES CCCC(=O)OCN(C(=O)[C@@H](NC(=O)[C@H]1CCCC[NH+]1C)[C@@H](C)CC)[C@H](C[C@@H](OC(C)=O)c1nc(C(=O)N[C@@H](Cc2ccc(O)cc2)C[C@H](C)C(=O)[O-])cs1)C(C)C; InChIKey HWCIETDQUHYHGQ-YHVCZDCZSA-N; KEGG C15703
Tubulysin D (cpd11345): formula C43H65N5O9S, charge 0, mass 826.0; SMILES CC[C@H](C)[C@H](NC(=O)[C@H]1CCCC[NH+]1C)C(=O)N(COC(=O)CC(C)C)[C@H](C[C@@H](OC(C)=O)c1nc(C(=O)N[C@@H](Cc2ccccc2)C[C@H](C)C(=O)[O-])cs1)C(C)C; InChIKey SAJNCFZAPSBQTQ-HZZFHOQESA-N; KEGG C15704
Tubulysin E (cpd11346): formula C42H63N5O9S, charge 0, mass 812.0; SMILES CCCC(=O)OCN(C(=O)[C@@H](NC(=O)[C@H]1CCCC[NH+]1C)[C@@H](C)CC)[C@H](C[C@@H](OC(C)=O)c1nc(C(=O)N[C@@H](Cc2ccccc2)C[C@H](C)C(=O)[O-])cs1)C(C)C; InChIKey SEIXESXDPXDGRK-CAPJTEJHSA-N; KEGG C15705
Spinosyn H (cpd11347): formula C40H64NO10, charge 1, mass 718.0; SMILES CC[C@H]1CCC[C@H](O[C@H]2CC[C@H]([NH+](C)C)[C@@H](C)O2)[C@@H](C)C(=O)C2=C[C@@H]3[C@@H](C=C[C@@H]4C[C@@H](O[C@@H]5O[C@@H](C)[C@H](OC)[C@@H](OC)[C@H]5O)C[C@@H]34)[C@@H]2CC(=O)O1; InChIKey IOCQRADVOJDJIS-SGFJDKLNSA-O; KEGG C15706; MetaCyc CPD-25532
Spinosyn J (cpd11348): formula C40H64NO10, charge 1, mass 718.0; SMILES CC[C@H]1CCC[C@H](O[C@H]2CC[C@H]([NH+](C)C)[C@@H](C)O2)[C@@H](C)C(=O)C2=C[C@@H]3[C@@H](C=C[C@@H]4C[C@@H](O[C@@H]5O[C@@H](C)[C@H](OC)[C@@H](O)[C@H]5OC)C[C@@H]34)[C@@H]2CC(=O)O1; InChIKey IHGXGNJRCONUAC-WNTSOVQUSA-O; KEGG C15707; MetaCyc CPD-25533